Pathway figure: Isatis tinctoria L. Leaf Extract Inhibits Replicative Senescence in Dermal Fibroblasts by Regulating mTOR-NFKB-SASP Signaling
Paper: Isatis tinctoria L. Leaf Extract Inhibits Replicative Senescence in Dermal Fibroblasts by Regulating mTOR-NF-κB-SASP Signaling. Jieun Woo, et al. Nutrients. 2022 May;14(9):1979. PMC9102489, F7
Text mining of the figure suggests these Homo sapiens genes: SIRT1, NFKB1, MTOR, MAPK1, MAPK3, MAPK11, MAPK12, MAPK13, MAPK14, MAPK8, MAPK9, MAPK10, ASPRV1

Caption: The role of ITE in senomorphic effects through the SIRT1/mTOR/MAPK/NF-κB signaling pathway in RS-HDFs.
